Reaction: 2'-hydroxygenistein (MNXM101549) + NADP(+) (MNXM5) + H2O (WATER) = genistein (MNXM1476) + H(+) (MNXM1) + O2 (MNXM735438) + NADPH (MNXM738702)
Mass and charge balanced.
Compounds:
- 2'-hydroxygenistein (MNXM101549; chebi:140306), C15H9O6, charge -1, SMILES O=C1C(C2=C(O)C=C(O)C=C2)=COC2=CC([O-])=CC(O)=C12
- NADP(+) (MNXM5; chebi:58349), C21H25N7O17P3, charge -3, SMILES NC(=O)C1=CC=C[N+]([C@@H]2O[C@H](COP(=O)([O-])OP(=O)([O-])OC[C@H]3O[C@@H](N4C=NC5=C4N=CN=C5N)[C@H](OP(=O)([O-])[O-])[C@@H]3O)[C@@H](O)[C@H]2O)=C1
- H2O (WATER; mnx:WATER), H2O, charge 0, SMILES [H]O[H]
- genistein (MNXM1476; chebi:74224), C15H9O5, charge -1, SMILES O=C1C(C2=CC=C(O)C=C2)=COC2=C1C(O)=CC([O-])=C2
- H(+) (MNXM1; mnx:PROTON), H, charge 1, SMILES [H+]
- O2 (MNXM735438; chebi:15379), O2, charge 0, SMILES O=O
- NADPH (MNXM738702; chebi:57783), C21H26N7O17P3, charge -4, SMILES NC(=O)C1=CN([C@@H]2O[C@H](COP(=O)([O-])OP(=O)([O-])OC[C@H]3O[C@@H](N4C=NC5=C4N=CN=C5N)[C@H](OP(=O)([O-])[O-])[C@@H]3O)[C@@H](O)[C@H]2O)C=CC1

The same reaction in each source database:
- ModelSEED: NADPH + O2 + H+ + Genistein = H2O + NADP + 2'-Hydroxygenistein

Names: formononetin,NADPH:oxygen oxidoreductase (2'-hydroxylating); R06607; RXN-7141.v
EC numbers: 1.14.13.89 (Transferred entry: 1.14.14.90)
Source identifiers: ModelSEED rxn04459, ModelSEED rxn28333
MetaNetX MNXR151881
